Bmp7 (MGI:MGI:103302)
GO-CAM causal activity model. Organism: Mus musculus.

Annotated activities:
- Bmp7 has BMP receptor binding [sequence orthology: PMID 7811286]
- Bmp7 has cytokine activity [author statement supported by traceable reference: PMID 7590254]
- Bmp7 acts causally upstream of or within pattern specification process [mutant phenotype: PMID 7590254]
- Bmp7 acts causally upstream of or within embryonic skeletal joint morphogenesis [mutant phenotype: PMID 9664686]
- Bmp7 acts causally upstream of or within cell development [direct assay: PMID 15831470]
- Bmp7 acts causally upstream of or within epithelial cell differentiation (occurs in urethra of male; results in acquisition of features of epithelial cell) [mutant phenotype: PMID 17878916]
- Bmp7 acts causally upstream of or within kidney development (results in development of metanephros) [mutant phenotype: PMID 16154126]
- Bmp7 acts causally upstream of or within regulation of branching involved in prostate gland morphogenesis [mutant phenotype: PMID 16324690]
- Bmp7 acts causally upstream of or within negative regulation of prostatic bud formation [direct assay: PMID 16324690]
- Bmp7 acts causally upstream of or within tube morphogenesis [direct assay: PMID 15831470]
- Bmp7 acts causally upstream of or within salivary gland morphogenesis [mutant phenotype: PMID 11731698]
- Bmp7 acts causally upstream of or within embryonic pattern specification (occurs in optic eminence surface ectoderm) [mutant phenotype: PMID 10049573]
- Bmp7 acts causally upstream of or within anatomical structure formation involved in morphogenesis (results in formation of anatomical entity optic fissure) [mutant phenotype: PMID 16854970]
- Bmp7 acts causally upstream of or within negative regulation of Notch signaling pathway [genetic interaction: PMID 16324690]
- Bmp7 acts causally upstream of or within camera-type eye morphogenesis [mutant phenotype: PMID 16854970]
- Bmp7 acts causally upstream of or within axon guidance [direct assay: PMID 12741987]
- Bmp7 acts causally upstream of or within branching involved in salivary gland morphogenesis [mutant phenotype: PMID 11731698]
- Bmp7 acts causally upstream of or within negative regulation of neurogenesis [direct assay: PMID 17699604]
- Bmp7 acts causally upstream of or within positive regulation of transcription by RNA polymerase II (input T) [genetic interaction: PMID 16801560]
- Bmp7 acts causally upstream of or within negative regulation of neuron differentiation [mutant phenotype: PMID 16325379]
- Bmp7 acts causally upstream of or within positive regulation of cell differentiation (occurs in lower jaw incisor epithelium) [direct assay: PMID 15525533]
- Bmp7 acts causally upstream of or within odontogenesis of dentin-containing tooth [direct assay: PMID 15525533]
- Bmp7 acts causally upstream of or within anatomical structure formation involved in morphogenesis (results in formation of anatomical entity optic disc) [mutant phenotype: PMID 16854970]
- Bmp7 acts causally upstream of or within BMP signaling pathway [direct assay: PMID 14623234]
- Bmp7 acts causally upstream of or within embryonic limb morphogenesis [genetic interaction: PMID 9664686]
- Bmp7 acts causally upstream of or within neuron projection morphogenesis [mutant phenotype: PMID 16325379]
- Bmp7 acts causally upstream of or within negative regulation of cell population proliferation [mutant phenotype: PMID 16854970]
- Bmp7 acts causally upstream of or within anatomical structure formation involved in morphogenesis (results in formation of anatomical entity urethra of male) [mutant phenotype: PMID 17878916]
- Bmp7 acts causally upstream of or within negative regulation of mesenchymal cell apoptotic process involved in nephron morphogenesis [mutant phenotype: PMID 9056639]
- Bmp7 acts causally upstream of or within positive regulation of neuron differentiation [direct assay: PMID 9786991]
- Bmp7 acts causally upstream of or within branching morphogenesis of an epithelial tube [direct assay: PMID 15831470]
- Bmp7 acts causally upstream of or within mesoderm formation (results in formation of anatomical entity trunk mesenchyme) [genetic interaction: PMID 15843411]
- Bmp7 acts causally upstream of or within embryonic camera-type eye morphogenesis [mutant phenotype: PMID 10049573]
- Bmp7 acts causally upstream of or within anatomical structure formation involved in morphogenesis (results in formation of anatomical entity lens pit) [mutant phenotype: PMID 10049573]
- Bmp7 acts causally upstream of or within positive regulation of apoptotic process (occurs in optic cup) [mutant phenotype: PMID 16854970]
- Bmp7 acts causally upstream of or within animal organ morphogenesis [mutant phenotype: PMID 7590254]
- Bmp7 has protein binding; input Chrdl2 [physical interaction: PMID 14660436]
- Bmp7 has protein binding; input Gdf7 [physical interaction: PMID 12741987]
- Bmp7 has protein binding; input Kcp [physical interaction: PMID 15793581]
- Bmp7 has protein binding [physical interaction: PMID 15843411]
Other statements:
- Bmp7 (located in extracellular region) [direct assay: PMID 12741987]